amino acid (lysine/arginine/ornithine/histidine/octopine) ABC transporter membrane protein (PA5155)

Organism: Pseudomonas aeruginosa PAO1
Location: Cytoplasmic Membrane
General function: transport, L-ornithine import into cell
Specific function: transporter activity